Regulated operon: ytaA
Organism: Bacillus subtilis 168
Source: DBTBS 4.1

Genes
Genes Synonyms Direction Genome position Function COG ID
ytaA cotI + 3161131..3162204

 

Operon evidence: Genome analysis
Reference: Kuwana R, et al. (2002)

Promoters

Binding factor Regulation Location Absolute position Binding seq.(cis-element) Experimental evidence
SigK Promoter ND ND ND Kuwana R, et al. (2002): SDS-PAGE, RG

Terminator

No Data
